Compound: 3,3',4,4',5-Pentachlorobiphenyl
KEGG compound C14573
Also called: PCB 126

Properties:
Formula: C12H5Cl5
Exact mass: 323.8834
Mol weight: 326.42

Pathways:
Dioxin degradation (map00621)
Chemical carcinogenesis - receptor activation (map05207)

Networks:
Nuclear receptor signaling (cancer) (nt06227)

Classification:
Endocrine disrupting compounds > Dioxins and dioxin-like compounds > Non-ortho (coplanar) PCBs

Cross-references:
CAS: 57465-28-8
PubChem: 17395573
ChEBI: 34317
J-GLOBAL: J164.843H
